acetate formation from acetyl-CoA I (PWY0-1312)

Organism: Pseudomonas aeruginosa PAO1
Source: PAMDB

Proteins:
Acetate kinase (ackA, PA0836)

Metabolites:
ADP; ATP; phosphate; coenzyme A; acetate; acetyl-CoA; acetyl phosphate